EC 7.6.2.2: ABC-type xenobiotic transporter (BRENDA) (part 10 of 19)

Inhibitors (-) (continued):
- N-methyl-N-(9-phenyl-2,3,6,7-tetrahydro-1H,5H,12H-pyrido[3,2,1-ij]selenochromeno[2,3-f]quinolin-12-ylidene)methanaminium hexafluorophosphate (competitive inhibition of verapamil-dependent ATPase-activity); Mus musculus [Tombline 2008]
- N-methyl-N-(9-phenyl-2,3,6,7-tetrahydro-1H,5H,12H-pyrido[3,2,1-ij]thiochromeno[2,3-f]quinolin-12-ylidene)methanaminium hexafluorophosphate (competitive inhibition of verapamil-dependent ATPase-activity); Mus musculus [Tombline 2008]
- nafcillin; Homo sapiens [Chang 2006]
- nanoparticles (doxorubicin and paclitaxel nanoparticles inhibit P-glycoprotein and transiently deplete ATP, while cyclosporine A and polystyrene nanoparticles do not, overview); Homo sapiens [Dong 2009]
- naringin (i.e. 7-[[2-O-(6-deoxy-alpha-L-mannopyra nosyl)-beta-D-glucopyranosyl]oxy]-2,3-dihydro-5-hydroxy-2-(4-hydroxyphenyl)-4H-1-benzo pyran-4-one. Pre-treatment with naringin prior to doxorubicin treatment increases the sensitivity of the enzyme to doxorubicin, naringin inhibits the doxorubicin-stimulated ATPase activity and may interact directly with the transporter. Naringin seems to modulate the in vivo expression of P-gp); Homo sapiens [Ali 2009]
- neohesperidin (inhibits the efflux of the P-gp substrate rhodamine 123 in a concentration-dependent manner. Good candidates for the development of novel P-gp/MDR1 reversal agents which may enhance the accumulation and efficacy of chemotherapy agents); Homo sapiens [El-Readi 2010]
- neratinib; Homo sapiens [Beretta 2017]
- nifedipine; Homo sapiens [Chen 2016]
- nigericin; Homo sapiens [Riccioni 2010]
- nilotinib; Homo sapiens [Beretta 2017]
- nobiletin (a chemopreventive citrus phytochemical from orange, stimulates the ATPase activity of MRP1. Nobiletin also increases the accumulation of calcein, a fluorescent substrate of MRP1, in KB/MRP cells, and of P-glycoprotein substrate daunorubicin in KB-C2 cells); Homo sapiens [Nabekura 2008b]
- novobiocin; Homo sapiens [Chen 2016]
- OC144-093; Homo sapiens [Chen 2016]
- oligomycin; Candida albicans [BRENDA reference 733389]
- oligomycin (inhibition of ATPase activity); Saccharomyces cerevisiae [Grigoras 2008]
- ortataxel; Homo sapiens [Chen 2016]
- ortho-vanadate; Lactococcus lactis [Van Veen 1996]
- ortho-vanadate (specific inhibitor); Homo sapiens [Meyer 2013]
- orthovanadate; Streptococcus pneumoniae, Trypanosoma cruzi [Boncoeur 2012, Campos 2013]
- orthovanadate (0.3 mM, 93% inhibition of ATPase, 66% inhibition of UTPase, and 45% inhibition of GTPase activity); Saccharomyces cerevisiae [Golin 2007]
- orthovanadate (complete inhibition at 4 mM); Streptococcus pneumoniae [Orelle 2018]
- orthovanadate (non-covalent inhibitor of ABC ATPases catalyzing a photo-oxidative cleavage, characterization of three cleavage sites within MRP1, influence of nucleotides and transported substrates on the cleavage reaction, mechanism); Homo sapiens [Kern 2004]
- orthovanadate (rapid and complete inhibition in the presence of ATP and Co2+, very stable Pgp-ADP-Vi-Co2+ complex); Cricetulus griseus [Qu 2002]
- Pb2+ (3 mM, 77% loss of activity); Helicoverpa armigera [Aurade 2010]
- pelitinib; Homo sapiens [Beretta 2017]
- pluronic L61; Homo sapiens [Chen 2016]
- poly(acrylic acid)cysteine; Homo sapiens, Rattus norvegicus [Tocchetti 2016]
- ponatinib; Homo sapiens [Beretta 2017]
- praeruptorin A (modulates Pgp expression); Homo sapiens [Fong 2008]
- probenecid; Drosophila melanogaster, Homo sapiens, Rattus norvegicus [Szeri 2009, Wesolowska 2009, Russel 2008, Chen 2016, Tocchetti 2016]
- probenecid (0.1 mM, 80% loss of activity); Helicoverpa armigera [Aurade 2010]
- progesterone; Homo sapiens [Zeinyeh 2010]
- progesterone (inhibition of ATPase-activity arising from co-expression of isoforms ABCG5 and ABCG8); Homo sapiens [Mueller 2006]
- Promethazine; Homo sapiens [Molnar 2009]
- propranolol; Homo sapiens [Bachmakov 2006]
- PSC 833 (PgP inhibitors increase uptake of doxorubicin in tumor cells close to blood vessels, have little effect on drug uptake into tumor cells at intermediate distances, and might have a paradoxical effect to decrease doxorubicin uptake into distal tumor cells. This effect probably contributes to the limited success of PgP inhibitors in clinical trials); Mus musculus [Patel 2009]
- PSC-833; Homo sapiens [Chen 2016]
- PSC833 (i.e. valspodar); Homo sapiens [Zhang 2010]
- PSC833 (potent inhibitor in nanomolar concentrations, with some residual activity); Poeciliopsis lucida [Zaja 2011]
- PSC833 (specific P-gp inhibitor); Homo sapiens [Garrigues 2002]
- PSC833 (weak competitive inhibitor of daunorubicin transport); Homo sapiens [Paul 1996b]
- quercetin; Homo sapiens [Sharom 1999, Russel 2008]
- quercetin (inhibits transport of Hoechst 33342); Cricetulus griseus [Shapiro 1997]
- quinidine; Streptomyces peucetius, Homo sapiens [Li 2014, Chen 2016]
- quinidine (inhibits transport of dexamethasone, ritonavir and vinblastine); Rattus norvegicus [Booth-Genthe 2006]
- quinidine (trans-inhibition on MDR1-mediated vinblastine and digoxin efflux of Xenopus laevis oocytes expressing human P-glycoprotein); Homo sapiens [Jutabha 2010]
- R101933; Homo sapiens [Chen 2016]
- RC21v3 (potent inhibitor); Candida albicans [Prasad 2015]
- repaglinide; Homo sapiens [Chang 2006]
- reserpine; Lactococcus lactis, Streptococcus pneumoniae, Homo sapiens [Van Veen 1996, Boncoeur 2012, Chen 2016]
- resveratrol disulfate (acts as a competitive inhibitor of BCRP-mediated methotrexate transport); Mus musculus [van de Wetering 2009]
- rhodamine 101; Saccharomyces cerevisiae [Grigoras 2008]
- rhodamine 6G; Lactococcus lactis, Saccharomyces cerevisiae [Van Veen 1996, Grigoras 2008]
- rhodamine B; Saccharomyces cerevisiae [Grigoras 2008]
- rifampicin (inhibition of doxorubicin transport by rifampicin occurs by a competitive mechanism); Streptomyces peucetius [Li 2014]
- ritonavir; Homo sapiens [Chen 2016]
- ritonavir (inhibition of intestinal P-glycoprotein by ritonavir causes increased darunavir absorption); Mus musculus [Holmstock 2010]
- rivulobirin A (shows strong P-gp inhibition from the screening of P-gp inhibitor evaluated by quinidine permeation through the Caco-2 monolayer); Homo sapiens [Iwanaga 2010]
- S-(2,4-dinitrophenyl)glutathione (competitive); Mus musculus [Paul 1996a]
- S-(p-azidophenylacyl)-glutathione (competitive); Mus musculus [Paul 1996a]
- S-butyl glutathione (transport of aflatoxin B1-epoxide-GSH conjugate); Homo sapiens [Loe 1997]
- S-decyl-glutathione; Homo sapiens [Loe 1997]
- S-decyl-glutathione (competitive); Homo sapiens [Mao 2000]
- S-hexyl glutathione (transport of aflatoxin B1-epoxide-GSH conjugate); Homo sapiens [Loe 1997]
- S-octyl glutathione (transport of aflatoxin B1-epoxide-GSH conjugate); Homo sapiens [Loe 1997]
- S-propyl (2E)-3-[3,5-bis(methoxymethoxy)phenyl]prop-2-enethioate (28.2% inhibition at 0.01 mM); Homo sapiens [Murakami 2017]
- S9788; Homo sapiens [Chen 2016]
- salinomycin (treatment of the multidrug resistant cell lines with salinomycin restores a normal drug sensitivity of these cells); Homo sapiens [Riccioni 2010]
- salmeterol; Homo sapiens [Chang 2006]
- SDS; Homo sapiens [Loo 2017]
- semi-beta-carotene-epoxide; Homo sapiens [Molnar 2009]
- sildenafil (potent inhibition of MRP4); Homo sapiens [Russel 2008]
- Sodium azide (partial); Helicoverpa armigera [Aurade 2006]
- Sodium vanadate (0.01 mM, 90% loss of activity); Helicoverpa armigera [Aurade 2010]
- sorafenib; Homo sapiens [Beretta 2017]
- stigmasterol (inhibits the efflux of the P-gp substrate rhodamine 123 in a concentration-dependent manner. Good candidates for the development of novel P-gp/MDR1 reversal agents which may enhance the accumulation and efficacy of chemotherapy agents); Homo sapiens [El-Readi 2010]
- sulfinpyrazone; Homo sapiens [Wijnholds 2000]
- sulindac; Homo sapiens [Russel 2008]
- sunitinib; Homo sapiens [Beretta 2017]
- tariquidar; Homo sapiens [Chen 2016, Jackson 2018]
- tariquidar (XR9576); Homo sapiens [Zhang 2010]
- tariquidar (the substrate inhibits P-gp ATPase activity in membranes, but stimulates ATPase activity when purified P-gp is assayed in the in the presence of n-dodecyl-beta-D-maltoside/sheep brain lipids. When wild-type human P-gp is expressed in Sf9 insect cells and the membranes are assayed for activity in the absence or presence of saturating concentrations of tariquidar, tariquidar reduces basal ATPase activity by about 60%); Homo sapiens [Loo 2017]
- taurochenodeoxycholic acid; Homo sapiens [Enright 2018]
- taurodeoxycholic acid; Homo sapiens [Enright 2018]
- telmisartan; Homo sapiens [Chang 2006]
- tert-butyl (3E,5E)-3,5-bis[(2,5-dimethoxyphenyl)methylidene]-4-oxopiperidine-1-carboxylate; Homo sapiens [Revalde 2015]
- tert-butyl (4R)-4-(benzyloxy)-1-(tert-butoxycarbonyl)-L-prolyl-N6-[(benzyloxy)carbonyl]-L-lysinate (noncompetitive inhibitor towards daunorubicin and Hoechst 33342); Homo sapiens, Mus musculus [Arnaud 2010]
- tert-butyl 3-[(3S,6S,12aS)-6-(2-methylpropyl)-1,4-dioxo-9-[(prop-2-en-1-yl)oxy]-1,2,3,4,6,7,12,12a-octahydropyrazino[1',2':1,6]pyrido[3,4-b]indol-3-yl]propanoate; Homo sapiens [Jackson 2018]
- tert-butyl 3-[(3S,6S,12aS)-9-(cyclopentyloxy)-6-(2-methylpropyl)-1,4-dioxo-1,2,3,4,6,7,12,12a-octahydropyrazino[1',2':1,6]pyrido[3,4-b]indol-3-yl]propanoate; Homo sapiens [Jackson 2018]
- tert-butyl [(3S,6S,12aS)-9-methoxy-6-(2-methylpropyl)-1,4-dioxo-1,2,3,4,6,7,12,12a-octahydropyrazino[1',2':1,6]pyrido[3,4-b]indol-3-yl]acetate; Homo sapiens [Jackson 2018]
- tert-butyl [4-[(3S,6S,12aS)-9-methoxy-6-(2-methylpropyl)-1,4-dioxo-1,2,3,4,6,7,12,12a-octahydropyrazino[1',2':1,6]pyrido[3,4-b]indol-3-yl]butyl]carbamate; Homo sapiens [Jackson 2018]
- tetrahydrocurcumin (inhibitory to P-glycoprotein as well as to mitoxantrone resistance protein and multidrug resistance protein1. Inhibition of transport function with concomitant stimulation of ATPase activity); Homo sapiens [Limtrakul 2007]
- tetrandrine; Homo sapiens, Mus musculus [Arnaud 2010]
- tetrandrine (i.e (1beta,1'beta)-6,6',7,12-tetramethoxy-2,2'-dimethylberbaman); Homo sapiens [Wei 2011]
- tetraphenylphosphonium; Lactococcus lactis [Van Veen 1996]
- tomato lectin; Homo sapiens [Molnar 2009]
- trans,trans-4,17(20)-pregnadiene-3,16-dione (i.e. Z-guggulsterone. In presence of guggulsterone, fluorescent substrates daunorubicin or rhodamine 123 accumulate in KB-C2 cells. Efflux of rhodamine 123 is inhibited and the accumulation of substrate calcein is increased. ATPase activities of both isoforms ABCB1 And ABCC1 are stimulated); Homo sapiens [Nabekura 2008a]
- Triton X-100 (uncompetitive inhibition of verapamil-induced Pgp ATPase activity); Mus musculus [Li-Blatter 2009]
- tryptanthrin; Homo sapiens, Rattus norvegicus [Tocchetti 2016]
- Tween 80 (uncompetitive inhibition of verapamil-induced Pgp ATPase activity); Mus musculus [Li-Blatter 2009]
- ursolic acid (increases the accumulation of daunorubicin or rhodamine 123 in KB-C2 cells. The ATPase activity of P-glycoprotein is stimulated); Homo sapiens [Nabekura 2010]
- V-104; Homo sapiens [Chen 2016]
- valinomycin; Mus musculus [Carrier 2007]
- valspodar; Homo sapiens [Chan 2012]
- vanadate; Homo sapiens, Bacillus subtilis, Saccharomyces cerevisiae, Plasmodium falciparum, Candida albicans [Omote 2002, Orelle 2003, Grigoras 2008, Lekostaj 2008, Orelle 2008, Golin 2015, BRENDA reference 733389]
- vanadate (0.01 mM, the basal and fenvalerate or verapamil-stimulated ATPase activities are inhibited); Helicoverpa armigera [Aurade 2010]
- vanadate (2 mM, 90% inhibition); Helicoverpa armigera [Aurade 2006]
- vanadate (ATPase activity is highly sensitive to vanadate inhibition, 0.01 mM: 50% inhibition); Bacillus subtilis [Steinfels 2002]
- vanadate (complete inhibition at 1 mM); Caenorhabditis elegans [Jin 2012]
- vanadate (complete inhibition of doxorubicin transport at 0.1 mM vanadate); Streptomyces peucetius [Li 2014]
- vanadate (inhibits ATPase activity); Homo sapiens [Bodo 2003]
- vanadate (inhibits ATPase activity, 0.01 mM, 50% inhibition); Bacillus subtilis [Steinfels 2004]
- vanadate (inhibits Pgp ATPase and tetramethylrosamine transport activity, interacts with the nucleotide-binding domain); Cricetulus griseus [Lu 2001]
- vanadate (vanadate-sensitive ATPase activity); Homo sapiens, Lactococcus lactis [Szentpetery 2004, Reuter 2003]
- vanadate (very potent inhibitor of MDR1 efflux function); Homo sapiens [Wang 2001]
- vanadate inhibits the ATPase activity of MRP2; Macaca fascicularis [Yasunaga 2008]
- vandetanib; Homo sapiens [Beretta 2017]
- verapamil; Homo sapiens, Lactococcus lactis, Saccharomyces cerevisiae, Mus musculus [Sharom 1999, Van Veen 1996, Grigoras 2008, Carrier 2007, Molnar 2009, Jimenez-Alonso 2008, Zhang 2010, Holmstock 2010, El-Readi 2010, Wesolowska 2010, Chan 2012, Ebert 2012, Revalde 2015, Chen 2016]
- verapamil (PgP inhibitors increase uptake of doxorubicin in tumor cells close to blood vessels, have little effect on drug uptake into tumor cells at intermediate distances, and might have a paradoxical effect to decrease doxorubicin uptake into distal tumor cells. This effect probably contributes to the limited success of PgP inhibitors in clinical trials); Mus musculus [Patel 2009]
- verapamil (inhibition of P-gp enhances the suppressive effect of kaempferol on aryl hydrocarbon receptor (AhR) transformation through an increase in the intracellular kaempferol concentration); Mus musculus [Mukai 2009]
- verapamil (inhibits daunorubicin transport, IC50: 0.004 nM); Homo sapiens [Wang 2001]
- verapamil (inhibits efflux of rhodamine 123 uncompetitively); Homo sapiens [Wang 2006]
- verapamil (inhibits the transport of tetramethylrosamine in a concentration-dependent manner, 0.02 mM: almost complete inhibition, competes for tetramethylrosamine transport at the drug binding site); Cricetulus griseus [Lu 2001]
- verapamil (inhibits transport of dexamethasone, ritonavir and vinblastine); Rattus norvegicus [Booth-Genthe 2006]
- verapamil (inhibits transport of doxorubicin by a non-competitive mechanism); Streptomyces peucetius [Li 2014]
- verapamil (the substrate is one of the most potent activators of P-gp ATPase activity, but inhibits calcein uptake); Homo sapiens [Gannon 2009]
- verapamil (trans-inhibition on MDR1-mediated vinblastine and digoxin efflux of Xenopus laevis oocytes expressing human P-glycoprotein); Homo sapiens [Jutabha 2010]
- verapamil (weak competitive inhibitor of daunorubicin transport); Homo sapiens [Paul 1996b]
- vinblastine; Homo sapiens, Streptomyces peucetius [Garrigues 2002, Li 2014]
- vinblastine (higher concentrations of vinblastine prevent the transport of Hoechst 33342, but low concentrations stimulate the transport of Hoechst 33342); Bacillus subtilis [Steinfels 2004]
- vinblastine (inhibits transport of Hoechst 3343 and rhodamine 123); Cricetulus griseus [Shapiro 1997]
- vincristine (alone is a very poor inhibitor of transport of leukotriene C4, together with GSH acts as relatively potent competitive inhibitor); Homo sapiens [Loe 1998, Mao 2000]
- VX-710; Homo sapiens [Chen 2016]
- wogonin (impairs the function of P-glycoprotein and increases cellular content of etoposide in HL-60 cells. Wogonin may be used to reduce the excretion of anticancer agents via P-glycoprotein and to increase the pharmacological action in cancer cells. Wogonin may play a role in overcoming multidrug resistance); Homo sapiens [Lee 2009]
- XR-9576; Homo sapiens [Chen 2016]
- XR9576 (is a non-competitive inhibitor that interacts with the substrate site but is not transported); Homo sapiens [Fong 2008]
- zosuquidar; Homo sapiens [Jimenez-Alonso 2008]
- zosuquidar (LY335979); Homo sapiens [Zhang 2010]

References:
[Sharom 1999] Sharom, F.J.; Liu, R.; Romsicki, Y.; Lu, P. Insight into the structure and substrate interactions of the P-glycoprotein multidrug transporter from spectroscopic studies (1999), Biochim. Biophys. Acta, 1461, 327-345.
[Loe 1998] Loe, D.W.; Deeley, R.G.; Cole, S.P.C. Characterization of vincristine transport by the Mr 190000 multidrug resistance protein (MRP): evidence for cotransport with reduced glutathione (1998), Cancer Res., 58, 5130-5136.
[Shapiro 1997] Shapiro, A.B.; Ling, V. Positively cooperative sites for drug transport by P-glycoprotein with distinct specificities (1997), Eur. J. Biochem., 250, 130-137.
[Van Veen 1996] Van Veen, H.W.; Venema, K.; Bolhuis, H.; Oussenko, I.; Kok, J.; Poolman, B.; Driessen, A.J.M.; Konings, W.N. Multidrug resistance mediated by a bacterial homolog of the human multidrug transporter MDR1 (1996), Proc. Natl. Acad. Sci. USA, 93, 10668-10672.
[Wijnholds 2000] Wijnholds, J.; Mol, C.A.A.M.; van Deemter, L.; de Haas, M.; Scheffer, G.L.; Baas, F.; Beijnen, J.H.; Scheper, R.J.; Hatse, S.; de Clercq, E.; Balzarini, J.; Borst, P. Multidrug-resistance protein 5 is a multispecific organic anion transporter able to transport nucleotide analogs (2000), Proc. Natl. Acad. Sci. USA, 97, 7476-7481.
[Paul 1996a] Paul, S.; Breuninger, L.M.; Tew, K.D.; Shen, H.; Kruh, G.D. ATP-dependent uptake of natural product cytotoxic drugs by membrane vesicles estabilshes MRP as a broad specificity transporter (1996), Proc. Natl. Acad. Sci. USA, 93, 6929-6934.
[Mao 2000] Mao, Q.; Deeley, R.G.; Vole, S.P.C. Functional reconstitution of substrate transport by purified multidrug resistance protein MRP1 (ABCC1) in phospholipid vesicles (2000), J. Biol. Chem., 275, 34166-34172.
[Loe 1997] Loe, D.W.; Stewart, R.K.; Massey, T.E.; Deeley, R.G.; Cole, S.P.C. ATP-dependent transport of aflatoxin B1 and its glutathione conjugate by the product of the multidrug resistance protein (MRP) gene (1997), Mol. Pharmacol., 51, 1034-1041.
[Paul 1996b] Paul, S.; Breuninger, L.M.; Kruh, G.D. ATP-dependent transport of lipophilic cytotoxic drugs by membrane vesicles prepared from MRP-overexpressing HL60/ADR cells (1996), Biochemistry, 35, 14003-14011.
[Szentpetery 2004] Szentpetery, Z.; Sarkadi, B.; Bakos, E.; Varadi, A. Functional studies on the MRP1 multidrug transporter: characterization of ABC-signature mutant variants (2004), Anticancer Res., 24, 449-456.
[Kern 2004] Kern, A.; Szentpetery, Z.; Liliom, K.; Bakos, E.; Sarkadi, B.; Varadi, A. Nucleotides and transported substrates modulate different steps of the ATPase catalytic cycle of MRP1 multidrug transporter (2004), Biochem. J., 380, 549-560.
[Qu 2002] Qu, Q.; Sharom, F.J. Proximity of bound Hoechst 33342 to the ATPase catalytic sites places the drug binding site of P-glycoprotein within the cytoplasmic membrane leaflet (2002), Biochemistry, 41, 4744-4752.
[Steinfels 2004] Steinfels, E.; Orelle, C.; Fantino, J.R.; Dalmas, O.; Rigaud, J.L.; Denizot, F.; Di Pietro, A.; Jault, J.M. Characterization of YvcC (BmrA), a multidrug ABC transporter constitutively expressed in Bacillus subtilis (2004), Biochemistry, 43, 7491-7502.
[Steinfels 2002] Steinfels, E.; Orelle, C.; Dalmas, O.; Penin, F.; Miroux, B.; Di Pietro, A.; Jault, J.M. Highly efficient over-production in E. coli of YvcC, a multidrug-like ATP-binding cassette transporter from Bacillus subtilis (2002), Biochim. Biophys. Acta, 1565, 1-5.
[Wang 2001] Wang, E.J.; Casciano, C.N.; Clement, R.P.; Johnson, W.W. Evaluation of the interaction of loratadine and desloratadine with P-glycoprotein (2001), Drug Metab. Dispos., 29, 1080-1083.
[Lu 2001] Lu, P.; Liu, R.; Sharom, F.J. Drug transport by reconstituted P-glycoprotein in proteoliposomes. Effect of substrates and modulators, and dependence on bilayer phase state (2001), Eur. J. Biochem., 268, 1687-1697.
[Omote 2002] Omote, H.; Al-Shawi, M.K. A novel electron paramagnetic resonance approach to determine the mechanism of drug transport by P-glycoprotein (2002), J. Biol. Chem., 277, 45688-45694.
[Reuter 2003] Reuter, G.; Janvilisri, T.; Venter, H.; Shahi, S.; Balakrishnan, L.; van Veen, H.W. The ATP binding cassette multidrug transporter LmrA and lipid transporter MsbA have overlapping substrate specificities (2003), J. Biol. Chem., 278, 35193-35198.
[Orelle 2003] Orelle, C.; Dalmas, O.; Gros, P.; Di Pietro, A.; Jault, J.M. The conserved glutamate residue adjacent to the Walker-B motif is the catalytic base for ATP hydrolysis in the ATP-binding cassette transporter BmrA (2003), J. Biol. Chem., 278, 47002-47008.
[Garrigues 2002] Garrigues, A.; Escargueil, A.E.; Orlowski, S. The multidrug transporter, P-glycoprotein, actively mediates cholesterol redistribution in the cell membrane (2002), Proc. Natl. Acad. Sci. USA, 99, 10347-10352.
[Bodo 2003] Bodo, A.; Bakos, E.; Szeri, F.; Varadi, A.; Sarkadi, B. The role of multidrug transporters in drug availability, metabolism and toxicity (2003), Toxicol. Lett., 140-141, 133-143.
[Wang 2006] Wang, Y.; Hao, D.; Stein, W.D.; Yang, L. A kinetic study of rhodamine123 pumping by P-glycoprotein (2006), Biochim. Biophys. Acta, 1758, 1671-1676.
[Bachmakov 2006] Bachmakov, I.; Werner, U.; Endress, B.; Auge, D.; Fromm, M.F. Characterization of beta-adrenoceptor antagonists as substrates and inhibitors of the drug transporter P-glycoprotein (2006), Fundam. Clin. Pharmacol., 20, 273-282.
[Booth-Genthe 2006] Booth-Genthe, C.L.; Louie, S.W.; Carlini, E.J.; Li, B.; Leake, B.F.; Eisenhandler, R.; Hochman, J.H.; Mei, Q.; Kim, R.B.; Rushmore, T.H.; Yamazaki, M. Development and characterization of LLC-PK1 cells containing Sprague-Dawley rat Abcb1a (Mdr1a): comparison of rat P-glycoprotein transport to human and mouse (2006), J. Pharmacol. Toxicol. Methods, 54, 78-89.
[Nabekura 2008a] Nabekura, T.; Yamaki, T.; Ueno, K.; Kitagawa, S. Effects of plant sterols on human multidrug transporters ABCB1 and ABCC1 (2008), Biochem. Biophys. Res. Commun., 369, 363-368.
[Aurade 2006] Aurade, R.; Jayalakshmi, S.K.; Sreeramulu, K. Stimulatory effect of insecticides on partially purified P-glycoprotein ATPase from the resistant pest Helicoverpa armigera (2006), Biochem. Cell Biol., 84, 1045-1050.
[Golin 2007] Golin, J.; Kon, Z.N.; Wu, C.; Martello, J.; Hanson, L.; Supernavage, S.; Ambudkar, S.V.; Sauna, Z.E. Complete Inhibition of the Pdr5p multidrug efflux pump ATPase activity by its transport substrate clotrimazole suggests that GTP as well as ATP may be used as an energy source (2007), Biochemistry, 46, 13109-13119.
[Tombline 2008] Tombline, G.; Holt, J.J.; Gannon, M.K.; Donnelly, D.J.; Wetzel, B.; Sawada, G.A.; Raub, T.J.; Detty, M.R. ATP occlusion by P-glycoprotein as a surrogate measure for drug coupling (2008), Biochemistry, 47, 3294-3307.
[Grigoras 2008] Grigoras, I.; Lazard, M.; Plateau, P.; Blanquet, S. Functional characterization of the Saccharomyces cerevisiae ABC-transporter Yor1p overexpressed in plasma membranes (2008), Biochim. Biophys. Acta, 1778, 68-78.
[Chang 2006] Chang, C.; Bahadduri, P.M.; Polli, J.E.; Swaan, P.W.; Ekins, S. Rapid identification of P-glycoprotein substrates and inhibitors (2006), Drug Metab. Dispos., 34, 1976-1984.
[Mueller 2006] Mueller, M.; Klein, I.; Kopacsi, S.; Remaley, A.T.; Rajnavoelgyi, E.; Sarkadi, B.; Varadi, A. Co-expression of human ABCG5 and ABCG8 in insect cells generates an androstane stimulated membrane ATPase activity (2006), FEBS Lett., 580, 6139-6144.
[Carrier 2007] Carrier, I.; Urbatsch, I.L.; Senior, A.E.; Gros, P. Mutational analysis of conserved aromatic residues in the A-loop of the ABC transporter ABCB1A (mouse Mdr3) (2007), FEBS Lett., 581, 301-308.
[Lekostaj 2008] Lekostaj, J.K.; Amoah, L.E.; Roepe, P.D. A single S1034C mutation confers altered drug sensitivity to PfMDR1 ATPase activity that is characteristic of the 7G8 isoform (2008), Mol. Biochem. Parasitol., 157, 107-111.
[Limtrakul 2007] Limtrakul, P.; Chearwae, W.; Shukla, S.; Phisalphong, C.; Ambudkar, S.V. Modulation of function of three ABC drug transporters, P-glycoprotein (ABCB1), mitoxantrone resistance protein (ABCG2) and multidrug resistance protein 1 (ABCC1) by tetrahydrocurcumin, a major metabolite of curcumin (2007), Mol. Cell. Biochem., 296, 85-95.
[Molnar 2009] Molnar, J.; Kars, M.D.; Guenduez, U.; Engi, H.; Schumacher, U.; Van Damme, E.J.; Peumans, W.J.; Makovitzky, J.; Gyemant, N.; Molnar, P. Interaction of tomato lectin with ABC transporter in cancer cells: Glycosylation confers functional conformation of P-gp (2009), Acta Histochem., 111, 329-333.
[Orelle 2008] Orelle, C.; Gubellini, F.; Durand, A.; Marco, S.; Levy, D.; Gros, P.; Di Pietro, A.; Jault, J.M. Conformational change induced by ATP binding in the multidrug ATP-binding cassette transporter BmrA (2008), Biochemistry, 47, 2404-2412.
[Szeri 2009] Szeri, F.; Ilias, A.; Pomozi, V.; Robinow, S.; Bakos, E.; Varadi, A. The high turnover Drosophila multidrug resistance-associated protein shares the biochemical features of its human orthologues (2009), Biochim. Biophys. Acta, 1788, 402-409.
[Fong 2008] Fong, W.F.; Shen, X.L.; Globisch, C.; Wiese, M.; Chen, G.Y.; Zhu, G.Y.; Yu, Z.L.; Tse, A.K.; Hu, Y.J. Methoxylation of 3,4-aromatic side chains improves P-glycoprotein inhibitory and multidrug resistance reversal activities of 7,8-pyranocoumarin against cancer cells (2008), Bioorg. Med. Chem., 16, 3694-3703.
[Dong 2009] Dong, X.; Mattingly, C.A.; Tseng, M.T.; Cho, M.J.; Liu, Y.; Adams, V.R.; Mumper, R.J. Doxorubicin and paclitaxel-loaded lipid-based nanoparticles overcome multidrug resistance by inhibiting P-glycoprotein and depleting ATP (2009), Cancer Res., 69, 3918-3926.
[Wesolowska 2009] Wesolowska, O.; Hendrich, A.B.; Laniapietrzak, B.; Wisniewski, J.; Molnar, J.; Ocsovszki, I.; Michalak, K. Perturbation of the lipid phase of a membrane is not involved in the modulation of MRP1 transport activity by flavonoids (2009), Cell. Mol. Biol. Lett., 14, 199-221.
[Yasunaga 2008] Yasunaga, M.; Takemura, M.; Fujita, K.; Yabuuchi, H.; Wada, M.; Eur. J. Pharm. Sci. 35, 326-334 (2008) Molecular cloning and functional characterization of cynomolgus monkey multidrug resistance-associated protein 2 (MRP2)
[Nabekura 2008b] Nabekura, T.; Yamaki, T.; Kitagawa, S. Effects of chemopreventive citrus phytochemicals on human P-glycoprotein and multidrug resistance protein 1 (2008), Eur. J. Pharmacol., 600, 45-49.
[Jimenez-Alonso 2008] Jimenez-Alonso, S.; Perez-Lomas, A.L.; Estevez-Braun, A.; Munoz Martinez, F.; Chavez Orellana, H.; Ravelo, A.G.; Gamarro, F.; Castanys, S.; Lopez, M. Bis-pyranobenzoquinones as a new family of reversal agents of the multidrug resistance phenotype mediated by P-glycoprotein in mammalian cells and the protozoan parasite Leishmania (2008), J. Med. Chem., 51, 7132-7143.
[Gannon 2009] Gannon, M.K.; Holt, J.J.; Bennett, S.M.; Wetzel, B.R.; Loo, T.W.; Bartlett, M.C.; Clarke, D.M.; Sawada, G.A.; Higgins, J.W.; Tombline, G.; Raub, T.J.; Detty, M.R. Rhodamine inhibitors of P-glycoprotein: an amide/thioamide switch for ATPase activity (2009), J. Med. Chem., 52, 3328-3341.
[van de Wetering 2009] van de Wetering, K.; Burkon, A.; Feddema, W.; Bot, A.; de Jonge, H.; Somoza, V.; Borst, P. Intestinal breast cancer resistance protein (BCRP)/Bcrp1 and multidrug resistance protein 3 (MRP3)/Mrp3 are involved in the pharmacokinetics of resveratrol (2009), Mol. Pharmacol., 75, 876-885.
[Russel 2008] Russel, F.G.; Koenderink, J.B.; Masereeuw, R. Multidrug resistance protein 4 (MRP4/ABCC4): a versatile efflux transporter for drugs and signalling molecules (2008), Trends Pharmacol. Sci., 29, 200-207.
[Ali 2009] Ali, M.M.; Agha, F.G.; El-Sammad, N.M.; Hassan, S.K. Modulation of anticancer drug-induced P-glycoprotein expression by naringin (2009), Z. Naturforsch. C, 64, 109-116.
[Lee 2009] Lee, E.; Enomoto, R.; Koshiba, C.; Hirano, H. Inhibition of P-glycoprotein by wogonin is involved with the potentiation of etoposide-induced apoptosis in cancer cells (2009), Ann. N. Y. Acad. Sci., 1171, 132-136.
[Li-Blatter 2009] Li-Blatter, X.; Nervi, P.; Seelig, A. Detergents as intrinsic P-glycoprotein substrates and inhibitors (2009), Biochim. Biophys. Acta, 1788, 2335-2344.
[Aurade 2010] Aurade, R.M.; Jayalakshmi, S.K.; Sreeramulu, K. P-glycoprotein ATPase from the resistant pest, Helicoverpa armigera: purification, characterization and effect of various insecticides on its transport function (2010), Biochim. Biophys. Acta, 1798, 1135-1143.
[Zeinyeh 2010] Zeinyeh, W.; Alameh, G.; Radix, S.; Grenot, C.; Dumontet, C.; Walchshofer, N. Design, synthesis and evaluation of progesterone-adenine hybrids as bivalent inhibitors of P-glycoprotein-mediated multidrug efflux (2010), Bioorg. Med. Chem. Lett., 20, 3165-3168.
[Mukai 2009] Mukai, R.; Satsu, H.; Shimizu, M.; Ashida, H. Inhibition of P-glycoprotein enhances the suppressive effect of kaempferol on transformation of the aryl hydrocarbon receptor (2009), Biosci. Biotechnol. Biochem., 73, 1635-1639.
[Riccioni 2010] Riccioni, R.; Dupuis, M.L.; Bernabei, M.; Petrucci, E.; Pasquini, L.; Mariani, G.; Cianfriglia, M.; Testa, U. The cancer stem cell selective inhibitor salinomycin is a p-glycoprotein inhibitor (2010), Blood Cells Mol. Dis., 45, 86-92.
[Patel 2009] Patel, K.J.; Tannock, I.F. The influence of P-glycoprotein expression and its inhibitors on the distribution of doxorubicin in breast tumors (2009), BMC Cancer, 9, 356.
[Wei 2011] Wei, N.; Sun, H.; Wang, F.; Liu, G. H1, a novel derivative of tetrandrine reverse P-glycoprotein-mediated multidrug resistance by inhibiting transport function and expression of P-glycoprotein (2011), Cancer Chemother. Pharmacol., 67, 1017-1025.
[Zhang 2010] Zhang, L.; Ma, S. Efflux pump inhibitors: a strategy to combat P-glycoprotein and the NorA multidrug resistance pump (2010), ChemMedChem, 5, 811-822.
[Iwanaga 2010] Iwanaga, K.; Hayashi, M.; Hamahata, Y.; Miyazaki, M.; Shibano, M.; Taniguchi, M.; Baba, K.; Kakemi, M. Furanocoumarin derivatives in Kampo extract medicines inhibit cytochrome P450 3A4 and P-glycoprotein (2010), Drug Metab. Dispos., 38, 1286-1294.
[Holmstock 2010] Holmstock, N.; Mols, R.; Annaert, P.; Augustijns, P. In situ intestinal perfusion in knockout mice demonstrates inhibition of intestinal P-glycoprotein by ritonavir causing increased darunavir absorption (2010), Drug Metab. Dispos., 38, 1407-1410.
[El-Readi 2010] El-Readi, M.Z.; Hamdan, D.; Farrag, N.; El-Shazly, A.; Wink, M. Inhibition of P-glycoprotein activity by limonin and other secondary metabolites from Citrus species in human colon and leukaemia cell lines (2010), Eur. J. Pharmacol., 626, 139-145.
[Wesolowska 2010] Wesolowska, O.; Wisniewski, J.; Sroda, K.; Krawczenko, A.; Bielawska-Pohl, A.; Paprocka, M.; Dus, D.; Michalak, K. 8-Prenylnaringenin is an inhibitor of multidrug resistance-associated transporters, P-glycoprotein and MRP1 (2010), Eur. J. Pharmacol., 644, 32-40.
[Arnaud 2010] Arnaud, O.; Koubeissi, A.; Ettouati, L.; Terreux, R.; Alame?, G.; Grenot, C.; Dumontet, C.; Di Pietro, A.; Paris, J.; Falson, P. Potent and Fully Noncompetitive Peptidomimetic Inhibitor of Multidrug Resistance P-Glycoprotein (2010), J. Med. Chem., 53, 6720-6729.
[Nabekura 2010] Nabekura, T.; Yamaki, T.; Hiroi, T.; Ueno, K.; Kitagawa, S. Inhibition of anticancer drug efflux transporter P-glycoprotein by rosemary phytochemicals (2010), Pharmacol. Res., 61, 259-263.
[Jutabha 2010] Jutabha, P.; Wempe, M.F.; Anzai, N.; Otomo, J.; Kadota, T.; Endou, H. Xenopus laevis oocytes expressing human P-glycoprotein: probing trans- and cis-inhibitory effects on [3H]vinblastine and [3H]digoxin efflux (2010), Pharmacol. Res., 61, 76-84.
[Zaja 2011] Zaja, R.; Loncar, J.; Popovic, M.; Smital, T. First characterization of fish P-glycoprotein (abcb1) substrate specificity using determinations of its ATPase activity and calcein-AM assay with PLHC-1/dox cell line (2011), Aquat. Toxicol., 103, 53-62.
[Golin 2015] Golin, J.; Ambudkar, S.V. The multidrug transporter Pdr5 on the 25th anniversary of its discovery: an important model for the study of asymmetric ABC transporters (2015), Biochem. J., 467, 353-363.
[Boncoeur 2012] Boncoeur, E.; Durmort, C.; Bernay, B.; Ebel, C.; Di Guilmi, A.M.; Croize, J.; Vernet, T.; Jault, J.M. PatA and PatB form a functional heterodimeric ABC multidrug efflux transporter responsible for the resistance of Streptococcus pneumoniae to fluoroquinolones (2012), Biochemistry, 51, 7755-7765.
[BRENDA reference 733389] BRENDA reference 733389 
[Prasad 2015] Prasad, R.; Banerjee, A.; Khandelwal, N.K.; Dhamgaye, S. The ABCs of Candida albicans multidrug transporter Cdr1 (2015), Eukaryot. Cell, 14, 1154-1164.
[Li 2014] Li, W.; Sharma, M.; Kaur, P. The DrrAB efflux system of Streptomyces peucetius is a multidrug transporter of broad substrate specificity (2014), J. Biol. Chem., 289, 12633-12646.
[Chan 2012] Chan, K.F.; Wong, I.L.; Kan, J.W.; Yan, C.S.; Chow, L.M.; Chan, T.H. Amine linked flavonoid dimers as modulators for P-glycoprotein-based multidrug resistance: structure-activity relationship and mechanism of modulation (2012), J. Med. Chem., 55, 1999-2014.
[Ebert 2012] Ebert, S.P.; Wetzel, B.; Myette, R.L.; Conseil, G.; Cole, S.P.; Sawada, G.A.; Loo, T.W.; Bartlett, M.C.; Clarke, D.M.; Detty, M.R. Chalcogenopyrylium compounds as modulators of the ATP-binding cassette transporters P-glycoprotein (P-gp/ABCB1) and multidrug resistance protein 1 (MRP1/ABCC1) (2012), J. Med. Chem., 55, 4683-4699.
[Jin 2012] Jin, M.S.; Oldham, M.L.; Zhang, Q.; Chen, J. Crystal structure of the multidrug transporter P-glycoprotein from Caenorhabditis elegans (2012), Nature, 490, 566-569.
[Campos 2013] Campos, M.C.; Castro-Pinto, D.B.; Ribeiro, G.A.; Berredo-Pinho, M.M.; Gomes, L.H.; da Silva Bellieny, M.S.; Goulart, C.M.; Echevarria, A.; Leon, L.L. P-glycoprotein efflux pump plays an important role in Trypanosoma cruzi drug resistance (2013), Parasitol. Res., 112, 2341-2351.
[Meyer 2013] Meyer, M.R.; Orschiedt, T.; Maurer, H.H. Michaelis-Menten kinetic analysis of drugs of abuse to estimate their affinity to human P-glycoprotein (2013), Toxicol. Lett., 217, 137-142.
[Revalde 2015] Revalde, J.; Li, Y.; Hawkins, B.; Rosengren, R.; Paxton, J. Heterocyclic cyclohexanone monocarbonyl analogs of curcumin can inhibit the activity of ATP-binding cassette transporters in cancer multidrug resistance (2015), Biochem. Pharmacol., 93, 305-317 .
[Chen 2016] Chen, Z.; Shi, T.; Zhang, L.; Zhu, P.; Deng, M.; Huang, C.; Hu, T.; Jiang, L.; Li, J. Mammalian drug efflux transporters of the ATP binding cassette (ABC) family in multidrug resistance A review of the past decade (2016), Cancer Lett., 370, 153-164 .
[Murakami 2017] Murakami, M.; Ohnuma, S.; Fukuda, M.; Chufan, E.E.; Kudoh, K.; Kanehara, K.; Sugisawa, N.; Ishida, M.; Naitoh, T.; Shibata, H.; Iwabuchi, Y.; Ambudkar, S.V.; Unno, M. Synthetic analogs of curcumin modulate the function of multidrug resistance-linked ATP-binding cassette transporter ABCG2 (2017), Drug Metab. Dispos., 45, 1166-1177 .
[Beretta 2017] Beretta, G.L.; Cassinelli, G.; Pennati, M.; Zuco, V.; Gatti, L. Overcoming ABC transporter-mediated multidrug resistance The dual role of tyrosine kinase inhibitors as multitargeting agents (2017), Eur. J. Med. Chem., 142, 271-289 .
[Enright 2018] Enright, E.F.; Govindarajan, K.; Darrer, R.; MacSharry, J.; Joyce, S.A.; Gahan, C.G.M. Gut microbiota-mediated bile acid transformations alter the cellular response to multidrug resistant transporter substrates in vitro focus on P-glycoprotein (2018), Mol. Pharm., 15, 5711-5727 .
[Jackson 2018] Jackson, S.M.; Manolaridis, I.; Kowal, J.; Zechner, M.; Taylor, N.M.I.; Bause, M.; Bauer, S.; Bartholomaeus, R.; Bernhardt, G.; Koenig, B.; Buschauer, A.; Stahlberg, H.; Altmann, K.H.; Locher, K.P. Structural basis of small-molecule inhibition of human multidrug transporter ABCG2 (2018), Nat. Struct. Mol. Biol., 25, 333-340 .
[Orelle 2018] Orelle, C.; Durmort, C.; Mathieu, K.; Duchene, B.; Aros, S.; Fenaille, F.; Andre, F.; Junot, C.; Vernet, T.; Jault, J.M. A multidrug ABC transporter with a taste for GTP (2018), Sci. Rep., 8, 2309 .
[Tocchetti 2016] Tocchetti, G.N.; Rigalli, J.P.; Arana, M.R.; Villanueva, S.S.M.; Mottino, A.D. Modulation of expression and activity of intestinal multidrug resistance-associated protein 2 by xenobiotics (2016), Toxicol. Appl. Pharmacol., 303, 45-57 .
[Loo 2017] Loo, T.W.; Clarke, D.M. Thiol-reactive drug substrates of human P-glycoprotein label the same sites to activate ATPase activity in membranes or dodecyl maltoside detergent micelles (2017), Biochem. Biophys. Res. Commun., 488, 573-577 .